Curated chemical-gene interactions, Comparative Toxicogenomics Database
Organism: Mus musculus

The compound results in increased expression of protein:
- Il10 (PMID 19804847)

Interactions in context:
- the compound inhibits the reaction [Thioglycolates results in increased expression of IFNG protein] (PMID 19804847)

Compound: Glucans (MeSH D005936)
